Candidate Homo sapiens genes, from OCR of the figure and alias matching: CD34, SCFV, CD28, TRAC, IL2RB

Caption: Generations of CAR T-cells. The first-generation CAR T-cells consisted of an intracellular CD3 ζ- chain or FcϵRIγ domain. However, first-generation CAR T-cells did not generate sufficient IL-2 and exogenous IL-2 supplementation was required. In the second- generation, additional signaling domains comprised of T-cell cytokine and costimulatory receptors CAR T-cells were included in the design. Co-stimulatory domains promote IL-2 synthesis to enhance T-cell activation and reduce apoptosis. Third-generation CAR T-cells contain an antigen recognition domain, hinge, membrane-spanning region and a cytoplasmic domain. Third-generation CAR T-cells consist of two co-stimulatory signaling units, e.g., CD28 (B7), CD137 (4-1BB), CD134, (OX40), DAP10, as well as a CD3ζ or FcϵRIγ domain. Third-generation CARs promote cytokine secretion to increase T-cell proliferation and survival. Fourth-generation CARs T-cells (TRUCKs) store transgenic cytokine and release it when induced to attract innate immune cells. Some constructs also incorporate a suicide gene, e.g., Caspase-9, to rapidly withdraw CAR T-cells once anti-tumor effects are reached. Two examples of newly emerging fifth (next)-generation CAR T cells are shown. Next-generation (fifth-generation) CAR T-cells integrate CAR transgenes into the TCR-α constant (TRAC) locus. CAR can be directed to the TRAC locus, resulting in uniform CAR expression, reduced tonic signaling, decreased exhaustion and increased antitumor efficacy and gives the added benefit of producing a potential universal product. To induce JAK-STAT pathway activation in CAR-T cells in an antigen-dependent manner, the full-length or truncated cytoplasmic domain of a membrane receptor, e.g., IL-2 receptor-β can be incorporated between the cytoplasmic domains of CD28 and CD3z. The cytokine receptor domain triggers JAK/STAT signaling to promote proliferative capacity and functional activity.
Paper: Road testing new CAR design strategies in multiple myeloma. Priyanka S. Rana, et al. Front Immunol. 2022;13:957157. PMC9395635, F1
Pathway figure: Road testing new CAR design strategies in multiple myeloma
